CYP2R1 (Vitamin D 25-hydroxylase, Q6VVX0), Homo sapiens

Lipid metabolism enzyme curated in SwissLipids (SLP:000001264). Curated reactions: 4.

- O2 + calciol + reduced-[NADPH--hemoprotein reductase] => calcidiol + H2O + oxidized-[NADPH--hemoprotein reductase] + H+ [RHEA:32904]
- O2 + vitamin D2 + reduced-[NADPH--hemoprotein reductase] => H2O + 25-hydroxyvitamin D2 + oxidized-[NADPH--hemoprotein reductase] + H+ [RHEA:46581]
- O2 + 1alpha-hydroxyvitamin D2 + reduced-[NADPH--hemoprotein reductase] => 1alpha,25-dihydroxyvitamin D2 + oxidized-[NADPH--hemoprotein reductase] + H+ + H2O [RHEA:46585]
- reduced-[NADPH--hemoprotein reductase] + O2 + alfacalcidol => H2O + H+ + calcitriol + oxidized-[NADPH--hemoprotein reductase] [RHEA:49273]